poly (ADP-ribose) polymerase 3
Class: enzyme
Family: Mono-ADP-ribosylating PARPs
Genes: human PARP3; mouse Parp3; rat Parp3

Ligands:
- Approved drug: olaparib (inhibitor, inhibition; pKd 8.2; human; PMID 34570508)
- KU0058948 (inhibitor, inhibition; pKd 7.2; human; PMID 19354255)
- ME0328 (inhibitor, inhibition, selective; pIC50 6.1; human; PMID 24188023)